Organism: Homo sapiens
Source: PhosphoSitePlus regulatory sites

Modified sites with a known effect (2):
- Y177 phosphorylation: EQDLGIQyKALKPEV | domain Vinculin | function: activity, induced; molecular association, regulation | protein binding: APC (disrupted) | note: enhances B-catenin transactivation | PMID 24240237
- S641 phosphorylation: TPEELDDsDFETEDF | domain Vinculin | function: molecular association, regulation; ubiquitination; intracellular localization; phosphorylation | process: carcinogenesis, induced; carcinogenesis, inhibited; cell growth, inhibited; cell motility, induced; cell motility, inhibited; signaling pathway regulation; transcription, altered; cell growth, induced; cell motility, altered; cytoskeletal reorganization; transcription, inhibited | protein binding: CTNNB1 (disrupted); BTRC (disrupted) | note: Regulates Wnt and Hh signaling and inhibits cell invasion; inhibits IKB ubiquitination and degradation, inhibits NFkB signaling, regulates p65 phosphorylation and nuclear localization | PMID 19941816; 31432583; 32256776; 34767814

Protein: CTNNA1 (catenin alpha 1)
Protein type: Actin-binding; Motility/polarity/chemotaxis
UniProt: P35221
